Compound: Laurifine
KEGG compound C09565

[Properties]
* Formula: C19H23NO3
* Exact mass: 313.1678
* Mol weight: 313.39

[Cross-references]
* CAS: 56261-28-0
* PubChem: 11756
* ChEBI: 6391
* KNApSAcK: C00001877
* NIKKAJI: J2.770.097G
